Aeruginopeptin 917S-C (cpd11391) in ModelSEED biochemistry

formula C51H74N8O14, charge 0, mass 1022.0; SMILES CC[C@H](C)[C@@H]1NC(=O)[C@H](Cc2ccc(O)cc2)N(C)C(=O)[C@H](CC(C)C)N2C(=O)[C@H](CC[C@H]2O)NC(=O)[C@H](CC(C)C)NC(=O)[C@@H](NC(=O)[C@H](CCC(N)=O)NC(=O)[C@H](O)Cc2ccc(O)cc2)[C@@H](C)OC1=O; InChIKey ZRKGXBXTXWRIOY-UZWCTBGLSA-N

KEGG C15750; MetaCyc CPD-10386

Formed in:
- H2O [inside] + ATP [inside] + Aeruginopeptin 917S-C [outside] => ADP [inside] + Phosphate [inside] + H+ [inside] + Aeruginopeptin 917S-C [inside] (rxn18609, EC 3.6.3.23)